Pathway: CDP-diacylglycerol biosynthesis
Organism: Vibrio cholerae serotype O1 (strain ATCC 39315 / El Tor Inaba N16961)

Class: Phospholipid metabolism

Sub-pathway: CDP-diacylglycerol from sn-glycerol 3-phosphate
Step 1 of 3: Glycerol-3-phosphate acyltransferase, gene plsB (VC_0093), UniProt Q9KVP8, EC 2.3.1.15
  sn-glycerol 3-phosphate + an acyl-CoA = a 1-acyl-sn-glycero-3-phosphate + CoA [RHEA:15325]
  Location: Cell inner membrane; Peripheral membrane protein; Cytoplasmic side
